Current model of iron sensing in the liver to regulate hepcidin production
Liver iron sensing and body iron homeostasis. Chia-Yu Wang, et al. Blood. 2019 Jan 3;133(1):18-29. PMC6318427, F2

Current model of iron sensing in the liver to regulate hepcidin production. Both tissue iron and plasma iron levels are sensed by the liver to regulate hepcidin production. Iron loading increases transferrin-bound iron (2Fe-TF) and non–transferrin-bound iron (NTBI) in the circulation (right). Iron is taken up by liver endothelial cells (ECs), which play an important role in sensing tissue iron levels. Iron loading in ECs increase BMP6 and, to a lesser extent, BMP2 expression. BMP6 is partially regulated by nuclear factor (erythroid-derived 2)-like 2 (NRF2), which is activated by iron-induced reactive oxygen species. The increased BMP2 and BMP6 bind to HJV on the hepatocyte membrane and facilitate the formation of a signaling complex consisting of BMP type I and type II receptors (BMPR1 and BMPRII). Neogenin (Neo), a scaffold protein binding to HJV, assists with the signaling complex formation and localization. The signaling complex phosphorylates SMAD1/5/8, which binds to SMAD4 and translocates to the nucleus to induce hepcidin (Hamp) transcription. Plasma iron loading is also sensed directly by hepatocytes, where 2Fe-TF binds to TFR1 and TFR2 on the hepatocyte membrane, favoring the displacement of HFE from TFR1 and the interaction between HFE and TFR2. Both HFE and TFR2 stimulate hepcidin expression via a functional interaction with the SMAD pathway, possibly by forming a complex with HJV and stabilizing BMP type I receptor ALK3. Under low-iron conditions, BMP2 and BMP6 ligand production is reduced in ECs (left). HFE binds to TFR1, whose expression levels increase, whereas TFR2 levels decrease. Iron deficiency also increases TMPRSS6/matriptase-2 (MT2) and furin, which cleave membrane HJV to generate soluble HJV (sHJV). Suppression of BMP expression, HJV cleavage from the membrane, sequestration of HFE with TFR1, and reduced TFR2 expression all diminish BMP-SMAD signaling, thus suppressing hepcidin expression.

Text mining of the figure suggests these Homo sapiens genes: BMP6, HJV, TFR2, HFE, FURIN
